(4-hydroxy-3-methoxyphenyl)acetaldehyde (Homo sapiens): relations recorded in Recon X
These relations were computed from reaction records, so a cited paper may support only one of the underlying steps.

(4-hydroxy-3-methoxyphenyl)acetaldehyde is produced from 3-methoxytyramine [PMID 10867119]; homovanillic acid [PMID 1898068, 6422947, 9732974, 17379813, 18621017].
(4-hydroxy-3-methoxyphenyl)acetaldehyde is used to produce homovanillic acid [PMID 1898068, 6422947, 9732974, 17379813, 18621017].